Organism: Homo sapiens
Source: CancerGeneCensus, chr band

Members (5):
- DDIT3, GLI1, NAB2, NACA, STAT6

Category: 12q13.3